Ortholog: vanillate monooxygenase ferredoxin subunit
KEGG ortholog K03863
Symbol: vanB

Reactions catalysed:
- Vanillate + Oxygen + NADH + H+ <=> 3,4-Dihydroxybenzoate + NAD+ + H2O + Formaldehyde (R05274)

Pathways:
- Aminobenzoate degradation (map00627)
- Metabolic pathways (map01100)
- Microbial metabolism in diverse environments (map01120)

Genes in model organisms:
- Pseudomonas aeruginosa PAO1: vanB

Cross-references:
- COG: COG1018
- GO: 0018489

References:
- Brunel F and Davison J. Cloning and sequencing of Pseudomonas genes encoding vanillate demethylase. J Bacteriol 170:4924-30 (1988) PMID:3170489
- Priefert H et al. Molecular characterization of genes of Pseudomonas sp. strain HR199 involved in bioconversion of vanillin to protocatechuate. J Bacteriol 179:2595-607 (1997) PMID:9098058
